dissimilatory sulfate reduction I (to hydrogen sufide)) (MetaCyc pathway)

4 reactions in ModelSEED biochemistry, ordered through shared intermediates.

1. PPi + APS => ATP + Sulfate + H+
  ATP:sulfate adenylyltransferase, rxn00379; EC 2.7.7.4; dG'0 -11.3 +/- 0.5 kcal/mol (openTECR)
2. AMP + 2 H+ + Sulfite + Acceptor <=> APS + Donor-H2
  adenylyl-sulfate reductase, rxn19074; EC 1.8.99.2
3. H2S + 2 ETR-Quinones + DsrC-L-Cysteine <=> 2 ETR-Quinols + DsrC-trisulfides
  unnamed reaction, rxn40961; EC 1.8.5.M1
4. 3 H2O + Acceptor + DsrC-trisulfides <=> 2 H+ + Sulfite + Donor-H2 + DsrC-L-Cysteine
  unnamed reaction, rxn47581

Classes: Sulfur Disproportionation; Dissimilatory Sulfate Reduction; Sulfite Oxidation; Anaerobic Respiration; ; Sulfur Compound Metabolism; Inorganic Nutrient Metabolism; Generation of Precursor Metabolite and Energy; Degradation/Utilization/Assimilation

Contained in: superpathway of thiosulfate metabolism (Desulfovibrio sulfodismutans)

Contains: sulfite oxidation III